Curated chemical-gene interactions, Comparative Toxicogenomics Database
Organism: Rattus norvegicus

The compound results in increased expression of:
- Testin (PMID 11090432)

The compound results in increased expression of mRNA:
- Testin (PMID 11090432)

The compound results in increased secretion of protein:
- Testin (PMID 11090432)

Interactions in context:
- the compound inhibits the reaction [CFTR protein promotes the reaction [AQP9 protein affects the transport of Water]] (PMID 12606488)
- adenosine-3',5'-cyclic phosphorothioate inhibits the reaction [the compound results in increased expression of TESTIN mRNA] (PMID 11090432)
- Cycloheximide inhibits the reaction [the compound results in increased expression of TESTIN mRNA] (PMID 11090432)
- Cycloheximide inhibits the reaction [the compound results in increased secretion of TESTIN protein] (PMID 11090432)
- Dactinomycin inhibits the reaction [the compound results in increased expression of TESTIN mRNA] (PMID 11090432)
- Dactinomycin inhibits the reaction [the compound results in increased secretion of TESTIN protein] (PMID 11090432)
- the compound inhibits the reaction [8-Bromo Cyclic Adenosine Monophosphate results in decreased expression of TESTIN mRNA] (PMID 11090432)
- the compound inhibits the reaction [Bucladesine results in decreased expression of TESTIN mRNA] (PMID 11090432)

Effects on cell and tissue processes:
- the compound results in decreased cell population proliferation, in Testis, Germ Cells (PMID 11090432)

Compound: lonidamine (MeSH C016371)
